Erianin
Mus musculus, Comparative Toxicogenomics Database, MeSH C477638

Interactions in context:
- Erianin inhibits the reaction [Dextran Sulfate results in decreased expression of ABCF2 protein] (PMID 32272095)
- Erianin inhibits the reaction [Dextran Sulfate results in decreased expression of ABI1 protein] (PMID 32272095)
- Erianin inhibits the reaction [Dextran Sulfate results in increased expression of ACACA protein] (PMID 32272095)
- Erianin inhibits the reaction [Dextran Sulfate results in decreased expression of ACSM3 protein] (PMID 32272095)
- Erianin inhibits the reaction [Dextran Sulfate results in decreased expression of ACTL6A protein] (PMID 32272095)
- Erianin inhibits the reaction [Dextran Sulfate results in increased expression of ADA protein] (PMID 32272095)
- Erianin inhibits the reaction [Dextran Sulfate results in increased expression of ALDH7A1 protein] (PMID 32272095)
- Erianin inhibits the reaction [Dextran Sulfate results in decreased expression of AP1S1 protein] (PMID 32272095)
- Erianin inhibits the reaction [Dextran Sulfate results in decreased expression of APOA4 protein] (PMID 32272095)
- Erianin inhibits the reaction [Dextran Sulfate results in increased expression of APOE protein] (PMID 32272095)
- Erianin inhibits the reaction [Dextran Sulfate results in decreased expression of B3GNT7 protein] (PMID 32272095)
- Erianin inhibits the reaction [Dextran Sulfate results in decreased expression of BANF1 protein] (PMID 32272095)
- Erianin inhibits the reaction [Dextran Sulfate results in decreased expression of BTF3L4 protein] (PMID 32272095)
- Erianin inhibits the reaction [Dextran Sulfate results in increased expression of C4B protein] (PMID 32272095)
- Erianin inhibits the reaction [Dextran Sulfate results in increased expression of CA3 protein] (PMID 32272095)
- Erianin inhibits the reaction [Dextran Sulfate results in decreased expression of CA4 protein] (PMID 32272095)
- Erianin inhibits the reaction [Dextran Sulfate results in decreased expression of CAPN13 protein] (PMID 32272095)
- Erianin inhibits the reaction [Dextran Sulfate results in decreased expression of CCDC158 protein] (PMID 32272095)
- Erianin inhibits the reaction [Dextran Sulfate results in decreased expression of CDHR2 protein] (PMID 32272095)
- Erianin inhibits the reaction [Dextran Sulfate results in increased expression of CFH protein] (PMID 32272095)
- Erianin inhibits the reaction [Dextran Sulfate results in decreased expression of CHERP protein] (PMID 32272095)
- Erianin inhibits the reaction [Dextran Sulfate results in decreased expression of CHMP2A protein] (PMID 32272095)
- Erianin inhibits the reaction [Dextran Sulfate results in decreased expression of COG1 protein] (PMID 32272095)
- Erianin inhibits the reaction [Dextran Sulfate results in increased expression of COL14A1 protein] (PMID 32272095)
- Erianin inhibits the reaction [Dextran Sulfate results in decreased expression of COL4A2 protein] (PMID 32272095)
- Erianin inhibits the reaction [Dextran Sulfate results in decreased expression of COL6A1 protein] (PMID 32272095)
- Erianin inhibits the reaction [Dextran Sulfate results in decreased expression of COL6A2 protein] (PMID 32272095)
- Erianin inhibits the reaction [Dextran Sulfate results in decreased expression of COL6A4 protein] (PMID 32272095)
- Erianin inhibits the reaction [Dextran Sulfate results in decreased expression of CTPS1 protein] (PMID 32272095)
- Erianin inhibits the reaction [Dextran Sulfate results in increased expression of CTSD protein] (PMID 32272095)
- Erianin inhibits the reaction [Dextran Sulfate results in decreased expression of CTSS protein] (PMID 32272095)
- Erianin inhibits the reaction [Dextran Sulfate results in increased expression of CXCL8 protein] (PMID 32272095)
- Erianin inhibits the reaction [Dextran Sulfate results in decreased expression of DBT protein] (PMID 32272095)
- Erianin inhibits the reaction [Dextran Sulfate results in increased expression of DCN protein] (PMID 32272095)
- Erianin inhibits the reaction [Dextran Sulfate results in increased expression of DNAJC10 protein] (PMID 32272095)
- Erianin inhibits the reaction [Dextran Sulfate results in increased expression of DPEP1 protein] (PMID 32272095)
- Erianin inhibits the reaction [Dextran Sulfate results in decreased expression of ECPAS protein] (PMID 32272095)
- Erianin inhibits the reaction [Dextran Sulfate results in decreased expression of EMC2 protein] (PMID 32272095)
- Erianin inhibits the reaction [Dextran Sulfate results in decreased expression of ENO3 protein] (PMID 32272095)
- Erianin inhibits the reaction [Dextran Sulfate results in increased expression of ENPEP protein] (PMID 32272095)
- Erianin inhibits the reaction [Dextran Sulfate results in increased expression of FABP4 protein] (PMID 32272095)
- Erianin inhibits the reaction [Dextran Sulfate results in decreased expression of FAU protein] (PMID 32272095)
- Erianin inhibits the reaction [Dextran Sulfate results in decreased expression of FBN1 protein] (PMID 32272095)
- Erianin inhibits the reaction [Dextran Sulfate results in decreased expression of FDX1 protein] (PMID 32272095)
- Erianin inhibits the reaction [Dextran Sulfate results in increased expression of FERMT3 protein] (PMID 32272095)
- Erianin inhibits the reaction [Dextran Sulfate results in increased expression of FHL3 protein] (PMID 32272095)
- Erianin inhibits the reaction [Dextran Sulfate results in increased expression of FLOT2 protein] (PMID 32272095)
- Erianin inhibits the reaction [Dextran Sulfate results in increased expression of GBP9 protein] (PMID 32272095)
- Erianin inhibits the reaction [Dextran Sulfate results in increased expression of GLB1 protein] (PMID 32272095)
- Erianin inhibits the reaction [Dextran Sulfate results in decreased expression of GLS protein] (PMID 32272095)
- Erianin inhibits the reaction [Dextran Sulfate results in increased expression of GREM1 protein] (PMID 32272095)
- Erianin inhibits the reaction [Dextran Sulfate results in decreased expression of GSTM3 protein] (PMID 32272095)
- Erianin inhibits the reaction [Dextran Sulfate results in decreased expression of GUK1 protein] (PMID 32272095)
- Erianin inhibits the reaction [Dextran Sulfate results in decreased expression of HADH protein] (PMID 32272095)
- Erianin inhibits the reaction [Dextran Sulfate results in increased expression of HIST3H2BA protein] (PMID 32272095)
- Erianin inhibits the reaction [Dextran Sulfate results in increased expression of IFI205 protein] (PMID 32272095)
- Erianin inhibits the reaction [Dextran Sulfate results in increased expression of IFITM3 protein] (PMID 32272095)
- Erianin inhibits the reaction [Dextran Sulfate results in increased expression of IFNG protein] (PMID 32272095)
- Erianin inhibits the reaction [Dextran Sulfate results in increased expression of IIGP1 protein] (PMID 32272095)
- Erianin inhibits the reaction [Dextran Sulfate results in increased expression of IL1B protein] (PMID 32272095)
- Erianin inhibits the reaction [Dextran Sulfate results in decreased expression of IL2 protein] (PMID 32272095)
- Erianin inhibits the reaction [Dextran Sulfate results in increased expression of IL6 protein] (PMID 32272095)
- Erianin inhibits the reaction [Dextran Sulfate results in decreased expression of INSL5 protein] (PMID 32272095)
- Erianin inhibits the reaction [Dextran Sulfate results in increased expression of IRAG1 protein] (PMID 32272095)
- Erianin inhibits the reaction [Dextran Sulfate results in increased expression of IRGM2 protein] (PMID 32272095)
- Erianin inhibits the reaction [Dextran Sulfate results in increased expression of ITGB2 protein] (PMID 32272095)
- Erianin inhibits the reaction [Dextran Sulfate results in increased expression of ITIH1 protein] (PMID 32272095)
- Erianin inhibits the reaction [Dextran Sulfate results in increased expression of ITIH4 protein] (PMID 32272095)
- Erianin inhibits the reaction [Dextran Sulfate results in increased phosphorylation of JAK2 protein] (PMID 32272095)
- Erianin inhibits the reaction [Dextran Sulfate results in increased expression of KPNA1 protein] (PMID 32272095)
- Erianin inhibits the reaction [Dextran Sulfate results in decreased expression of KRAS protein] (PMID 32272095)
- Erianin inhibits the reaction [Dextran Sulfate results in decreased expression of LARP1 protein] (PMID 32272095)
- Erianin inhibits the reaction [Dextran Sulfate results in decreased expression of MAVS protein] (PMID 32272095)
- Erianin inhibits the reaction [Dextran Sulfate results in decreased expression of MTPN protein] (PMID 32272095)
- Erianin inhibits the reaction [Dextran Sulfate results in increased expression of MYL4 protein] (PMID 32272095)
- Erianin inhibits the reaction [Dextran Sulfate results in decreased expression of MYO1B protein] (PMID 32272095)
- Erianin inhibits the reaction [Dextran Sulfate results in decreased expression of NDRG2 protein] (PMID 32272095)
- Erianin inhibits the reaction [Dextran Sulfate results in increased phosphorylation of NFKBIA protein] (PMID 32272095)
- Erianin inhibits the reaction [Dextran Sulfate results in increased expression of NGP protein] (PMID 32272095)
- Erianin inhibits the reaction [Dextran Sulfate results in decreased expression of NLN protein] (PMID 32272095)
- Erianin inhibits the reaction [Dextran Sulfate results in increased expression of NPL protein] (PMID 32272095)
- Erianin inhibits the reaction [Dextran Sulfate results in decreased expression of NUDT16 protein] (PMID 32272095)
- Erianin inhibits the reaction [Dextran Sulfate results in increased expression of NUP205 protein] (PMID 32272095)
- Erianin inhibits the reaction [Dextran Sulfate results in decreased expression of PAWR protein] (PMID 32272095)
- Erianin inhibits the reaction [Dextran Sulfate results in decreased expression of PCNP protein] (PMID 32272095)
- Erianin inhibits the reaction [Dextran Sulfate results in decreased expression of PDCD4 protein] (PMID 32272095)
- Erianin inhibits the reaction [Dextran Sulfate results in decreased expression of PDE2A protein] (PMID 32272095)
- Erianin inhibits the reaction [Dextran Sulfate results in decreased expression of PKP2 protein] (PMID 32272095)
- Erianin inhibits the reaction [Dextran Sulfate results in decreased expression of PLA2G4C protein] (PMID 32272095)
- Erianin inhibits the reaction [Dextran Sulfate results in decreased expression of PNPT1 protein] (PMID 32272095)
- Erianin inhibits the reaction [Dextran Sulfate results in decreased expression of POSTN protein] (PMID 32272095)
- Erianin inhibits the reaction [Dextran Sulfate results in decreased expression of PPIH protein] (PMID 32272095)
- Erianin inhibits the reaction [Dextran Sulfate results in increased expression of PPP1R14A protein] (PMID 32272095)
- Erianin inhibits the reaction [Dextran Sulfate results in decreased expression of PPP1R1B protein] (PMID 32272095)
- Erianin inhibits the reaction [Dextran Sulfate results in decreased expression of PRRC1 protein] (PMID 32272095)
- Erianin inhibits the reaction [Dextran Sulfate results in decreased expression of RAB1B protein] (PMID 32272095)
- Erianin inhibits the reaction [Dextran Sulfate results in decreased expression of RAB27A protein] (PMID 32272095)
- Erianin inhibits the reaction [Dextran Sulfate results in decreased expression of RDX protein] (PMID 32272095)
- Erianin inhibits the reaction [Dextran Sulfate results in decreased expression of and results in increased phosphorylation of RELA protein] (PMID 32272095)
- Erianin inhibits the reaction [Dextran Sulfate results in decreased expression of RPS15 protein] (PMID 32272095)
- Erianin inhibits the reaction [Dextran Sulfate results in decreased expression of RPS15A protein] (PMID 32272095)
- Erianin inhibits the reaction [Dextran Sulfate results in decreased expression of RRAS2 protein] (PMID 32272095)
- Erianin inhibits the reaction [Dextran Sulfate results in decreased expression of S100A11 protein] (PMID 32272095)
- Erianin inhibits the reaction [Dextran Sulfate results in increased expression of S100A4 protein] (PMID 32272095)
- Erianin inhibits the reaction [Dextran Sulfate results in increased expression of S100A9 protein] (PMID 32272095)
- Erianin inhibits the reaction [Dextran Sulfate results in decreased expression of SARNP protein] (PMID 32272095)
- Erianin inhibits the reaction [Dextran Sulfate results in decreased expression of SCAMP1 protein] (PMID 32272095)
- Erianin inhibits the reaction [Dextran Sulfate results in decreased expression of SEC62 protein] (PMID 32272095)
- Erianin inhibits the reaction [Dextran Sulfate results in decreased expression of SF3A2 protein] (PMID 32272095)
- Erianin inhibits the reaction [Dextran Sulfate results in decreased expression of SHMT1 protein] (PMID 32272095)
- Erianin inhibits the reaction [Dextran Sulfate results in decreased expression of SIAE protein] (PMID 32272095)
- Erianin inhibits the reaction [Dextran Sulfate results in decreased expression of SLC1A5 protein] (PMID 32272095)
- Erianin inhibits the reaction [Dextran Sulfate results in decreased expression of SNX9 protein] (PMID 32272095)
- Erianin inhibits the reaction [Dextran Sulfate results in increased expression of SRP9 protein] (PMID 32272095)
- Erianin inhibits the reaction [Dextran Sulfate results in increased phosphorylation of STAT3 protein] (PMID 32272095)
- Erianin inhibits the reaction [Dextran Sulfate results in decreased expression of SUB1 protein] (PMID 32272095)
- Erianin inhibits the reaction [Dextran Sulfate results in decreased expression of SUOX protein] (PMID 32272095)
- Erianin inhibits the reaction [Dextran Sulfate results in decreased expression of TBC1D15 protein] (PMID 32272095)
- Erianin inhibits the reaction [Dextran Sulfate results in increased expression of TCAF2 protein] (PMID 32272095)
- Erianin inhibits the reaction [Dextran Sulfate results in increased expression of TGTP1 protein] (PMID 32272095)
- Erianin inhibits the reaction [Dextran Sulfate results in increased expression of THY1 protein] (PMID 32272095)
- Erianin inhibits the reaction [Dextran Sulfate results in increased expression of TLR4 protein] (PMID 32272095)
- Erianin inhibits the reaction [Dextran Sulfate results in decreased expression of TMEM109 protein] (PMID 32272095)
- Erianin inhibits the reaction [Dextran Sulfate results in increased expression of TMT1B protein] (PMID 32272095)
- Erianin inhibits the reaction [Dextran Sulfate results in increased expression of TNF protein] (PMID 32272095)
- Erianin inhibits the reaction [Dextran Sulfate results in increased expression of TRAF6 protein] (PMID 32272095)
- Erianin inhibits the reaction [Dextran Sulfate results in decreased expression of TSNAX protein] (PMID 32272095)
- Erianin inhibits the reaction [Dextran Sulfate results in increased expression of TUBB6 protein] (PMID 32272095)
- Erianin inhibits the reaction [Dextran Sulfate results in increased expression of UAP1L1 protein] (PMID 32272095)
- Erianin inhibits the reaction [Dextran Sulfate results in decreased expression of UBQLN1 protein] (PMID 32272095)
- Erianin inhibits the reaction [Dextran Sulfate results in decreased expression of ZC3H18 protein] (PMID 32272095)

Effects on cell and tissue processes:
- Erianin inhibits the reaction [Dextran Sulfate results in increased activation of protein kinase B activity], in Colon (PMID 32272095)
- Erianin inhibits the reaction [[Dextran Sulfate results in increased positive regulation of protein serine/threonine kinase activity] which results in increased IkappaB kinase activity], in Colon (PMID 32272095)
- Erianin inhibits the reaction [Dextran Sulfate results in decreased intestinal epithelial structure maintenance], in Colon, Intestinal Mucosa (PMID 32272095)
- Erianin inhibits the reaction [Dextran Sulfate results in increased leukocyte chemotaxis involved in inflammatory response], in Colon, Intestinal Mucosa (PMID 32272095)
- Erianin inhibits the reaction [Dextran Sulfate results in increased negative regulation of multicellular organism growth], in Body Regions (PMID 32272095)
- Erianin inhibits the reaction [Dextran Sulfate results in increased negative regulation of organ growth], in Colon (PMID 32272095)
- Erianin inhibits the reaction [Dextran Sulfate results in increased negative regulation of superoxide dismutase activity], in Colon (PMID 32272095)
- Erianin inhibits the reaction [Dextran Sulfate results in increased negative regulation of superoxide dismutase activity], in Serum (PMID 32272095)
- Erianin inhibits the reaction [Dextran Sulfate results in increased positive regulation of lymphocyte chemotaxis], in Colon, Intestinal Mucosa (PMID 32272095)
- Erianin inhibits the reaction [Dextran Sulfate results in increased positive regulation of monocyte extravasation], in Colon, Intestinal Mucosa (PMID 32272095)
- Erianin inhibits the reaction [Dextran Sulfate results in increased positive regulation of monocyte extravasation], in Kidney (PMID 32272095)
- Erianin inhibits the reaction [Dextran Sulfate results in increased positive regulation of neutrophil extravasation], in Colon, Intestinal Mucosa (PMID 32272095)
- Erianin inhibits the reaction [Dextran Sulfate results in increased positive regulation of neutrophil extravasation], in Kidney (PMID 32272095)
- Erianin inhibits the reaction [Dextran Sulfate results in increased positive regulation of organ growth], in Spleen (PMID 32272095)
- Erianin inhibits the reaction [Dextran Sulfate results in increased positive regulation of organ growth], in Liver (PMID 32272095)
- Erianin inhibits the reaction [Dextran Sulfate results in increased positive regulation of protein localization to nucleus], in Colon (PMID 32272095)
- Erianin inhibits the reaction [[Dextran Sulfate results in increased positive regulation of protein localization to nucleus] which affects the localization of RELA protein], in Colon (PMID 32272095)
- Erianin inhibits the reaction [Dextran Sulfate results in increased positive regulation of protein serine/threonine kinase activity], in Colon (PMID 32272095)
- Erianin inhibits the reaction [Dextran Sulfate results in increased positive regulation of reactive oxygen species biosynthetic process], in Colon (PMID 32272095)
- Erianin inhibits the reaction [Dextran Sulfate results in increased positive regulation of reactive oxygen species biosynthetic process], in Serum (PMID 32272095)
